# O1a-O2a:*-C1b:C1z-C1z
KEGG reaction class RC03278 (atom-type changes at the reaction centre, the different atoms and the matched atoms)

Substrate-product pairs:
* Levanbiose / Levan

Reactions:
* Levan + H2O <=> Levan + Levanbiose (R10784)
* Levan <=> Levanbiose (R11311)

Pathways:
* Starch and sucrose metabolism (rn00500)

Orthologs:
* levanase [EC:3.2.1.65] (K01212)
* levanbiose-producing levanase [EC:3.2.1.64] (K18775)
